COX7B: pathway-derived functional interactions
Reactome functional interaction network. Organism: Homo sapiens.

COX7B inhibits (-) and is acted on by [activation, inhibition] HIGD1C.
COX7B is acted on by [activation] HIGD1A, HIGD2A, RAB5IF.
COX7B is acted on by [catalysis, same complex, shared input] COA3.
COX7B is acted on by [catalysis] COA5, COQ10A, COQ10B, COX11, COX15, COX16, COX19, SCO1, SCO2.
COX7B is functionally linked, without direction, to [catalysis, inhibition] CYCS.
COX7B is functionally linked, without direction, to [same complex, same reaction, shared input] COX4I1, COX4I2, COX5A, COX6A1, COX6A2, COX6B1, COX6B2, COX6C, COX7A1, COX7A2, COX7A2L, COX7C, COX8A, COX8C, MT-CO1, MT-CO2, MT-CO3, NDUFA4.
COX7B is functionally linked, without direction, to [same complex, same reaction] COX5B.
COX7B is functionally linked, without direction, to [same complex, shared input] CMC1, COA1, COX14, SMIM20, SURF1.
COX7B is functionally linked, without direction, to [shared input] TIMM21.